Organism: Homo sapiens
Source: miRTarBase
Content: experimentally tested microRNA to target interactions; genes are those of the organism named

Weak evidence from HITS-CLIP, PMID 19536157 (5):
- GNL3L (G protein nucleolar 3 like)
- ISY1 (ISY1 spliceosome associated protein)
- PGPEP1 (pyroglutamyl-peptidase I)
- RBM48 (RNA binding motif protein 48)
- TOP2B (DNA topoisomerase II beta)

Weak evidence from HITS-CLIP, PMID 23313552 (62):
MICOS10, SLC1A5, SIT1, GOLGA3, MICA, INMT, PIGR, TNFRSF13C, FNDC3B, ZNF641, WFDC6, PARP2, EVI5, YME1L1, TMEM120B, CCDC80, KIAA1328, ADIPOQ, TES, TANGO2, AGXT2, MANSC1, FBXO45, FUT2, RAB4A,
SNRPD3, RPL24, CEP104, TFDP2, PJVK, PLLP, GPBP1, COX18, NUDT7, AGTRAP, GARIN1A, DHDDS, ACY1, ZNF708, SNRPD1, NSD1, ABHD14A-ACY1, CD46, TMED2, ASXL2, GP5, FYTTD1, BRI3BP, CDH7, ZNF749,
ZNF17, RETREG2, STK4, TTC21B, OCRL, PNMA2, QPCTL, MRNIP, ATXN3, TMPRSS12, TACO1, SCNM1

Weak evidence from HITS-CLIP, PMID 23706177 (2):
- ITGA3 (integrin subunit alpha 3)
- SLC11A2 (solute carrier family 11 member 2)

Weak evidence from HITS-CLIP, PMID 23824327 (183):
ABI2, ACAA2, ACOX1, AFG2A, AGAP9, AHR, AKIP1, ANGPT4, ANKFY1, APOBEC3F, ARMH3, ARSK, ATL3, ATP6V1A, BCL10, BPNT1, BZW1, CALHM5, CAPN7, CBY3, CCL22, CCNF, CDC73, CEP43, CEP97,
CERT1, CHMP1B, CLEC17A, CLSTN1, CPM, CPSF2, CRCP, CRIPT, CSTF1, DARS1, DESI1, DNAH9, DNAJC10, DNAL1, DSEL, DSN1, DYRK4, EBNA1BP2, EHD2, ERCC6L2, ERGIC1, FAHD1, FAM186A, FAT3, FBXW8,
FOSL2, FRRS1, GALNT10, GCNT4, GGCX, GJD3, GLP2R, HECTD3, HINT1, IGF1, IGSF6, IL12RB2, ITGB3, KIAA1210, KLHL21, KLHL26, KLLN, LINC00598, LINC02908, LLGL1, LRIG2, LRRC47, LYSET, MAPKAPK5, MARCHF6,
MCF2L2, MLH1, MOB1B, MOB3A, MORN4, MRO, MRPS16, MSANTD4, MSRB2, MTMR10, MYH9, NAV1, NCKIPSD, NDUFA7, NHLRC2, NKRF, NPR1, NUDT19, NUP155, OSBPL10, OSBPL2, PAQR5, PCDHA6, PCDHB11, PCNP,
PDF, PI4K2B, PLD6, PLEKHA1, PLEKHH1, PMPCA, POLR2J3, PPM1D, PPM1L, PPP1R16B, PPTC7, PRECSIT, PRICKLE1, PRRG4, PTRH2, RASSF9, RBBP4, RBMS2, RFTN2, RHOF, RMDN1, RNF24, RPL7L1, RRAD, SCD5,
SCUBE3, SFT2D2, SGTB, SHE, SIGLEC10, SLC10A6, SLC19A3, SLC1A2, SLC25A34, SLC29A4, SLC35E2A, SLC38A7, SLFN12L, SMTNL2, SNX1, SSR1, SSR3, STAG1, SYNJ2, TASOR, TBC1D19, TESMIN, THAP5, TLN1, TMEM239,
TMEM91, TMPPE, TOR1AIP2, TOX4, TRAF3IP2, TRIM66, TRPM6, TRUB2, TTC39B, TTC9C, UBE2D4, UBE2F, UPK3BL1, UQCRQ, WASF2, WDR55, WDR75, WHAMM, WIZ, WWTR1, XKR4, ZDHHC20, ZKSCAN3, ZNF124, ZNF280C,
ZNF284, ZNF324B, ZNF451, ZNF490, ZNF623, ZNF701, ZNF770, ZSCAN29

Weak evidence from HITS-CLIP, PMID 27418678 (13):
ARL5C, CLSPN, GRIK2, LDB1, MATN3, MDM4, NRIP3, RBM43, SHISA2, SOX6, TVP23C, YY1, ZNF257

Weak evidence from PAR-CLIP, PMID 20371350 (8):
- ETV3 (ETS variant transcription factor 3)
- FGF2 (fibroblast growth factor 2)
- FOXC1 (forkhead box C1)
- GOLGA4 (golgin A4)
- IGFBP5 (insulin like growth factor binding protein 5)
- MTRNR2L1 (MT-RNR2 like 1 (pseudogene))
- SLC6A9 (solute carrier family 6 member 9)
- SUSD1 (sushi domain containing 1)

Weak evidence from PAR-CLIP, PMID 21572407 (11):
ZFP91, TMEM245, C18orf32, TMEM33, LY6G5B, SEPHS1, CD3D, KLF17, EMB, RB1, KLF8

Weak evidence from PAR-CLIP, PMID 22012620 (4):
PPP1R15B, PACS1, CRIPTO3, CLOCK

Weak evidence from PAR-CLIP, PMID 22100165 (2):
- AQR (aquarius intron-binding spliceosomal factor)
- NPY4R (neuropeptide Y receptor Y4)

Weak evidence from PAR-CLIP, PMID 23446348 (43):
MED28 LMTK2 CACYBP IVD SUGT1 DUSP28 ZFP14 HYCC2 CEP20 XIAP TMEM11 SF3B3 SUMF2 KIF1C DNAH17 FTO GNG4 TNRC6A LRRC55 CHST6 ESCO2 FBXW2 MINDY2 RPP30 ZFAND4
ZNF70 ALG10B SLC16A13 ADAMTS4 COX19 H2BC7 GHITM METTL14 ZCCHC8 KCTD21 LSG1 RPAP2 PRPF4 TMEM41B IRAK3 H2AC13 RAB9A ZNF703

Weak evidence from PAR-CLIP, PMID 23592263 (22):
- NUP43 (nucleoporin 43)
- STMN1 (stathmin 1)
- ZNF557 (zinc finger protein 557)
- PHAX (phosphorylated adaptor for RNA export)
- UBE2B (ubiquitin conjugating enzyme E2 B)
- BAMBI (BMP and activin membrane bound inhibitor)
- TTLL1 (TTL family tubulin polyglutamylase complex subunit L1)
- H4C14 (H4 clustered histone 14)
- ACADL (acyl-CoA dehydrogenase long chain)
- STAU1 (staufen double-stranded RNA binding protein 1)
- HAUS3 (HAUS augmin like complex subunit 3)
- NAA25 (N-alpha-acetyltransferase 25, NatB auxiliary subunit)
- ADA2 (adenosine deaminase 2)
- SERAC1 (serine active site containing 1)
- H4C15 (H4 clustered histone 15)
- ZNF584 (zinc finger protein 584)
- TBXA2R (thromboxane A2 receptor)
- LYN (LYN proto-oncogene, Src family tyrosine kinase)
- SPRY4 (sprouty RTK signaling antagonist 4)
- PEX10 (peroxisomal biogenesis factor 10)
- LMBR1L (limb development membrane protein 1 like)
- HAVCR2 (hepatitis A virus cellular receptor 2)

Weak evidence from PAR-CLIP, PMID 26701625 (6):
- CDCP1 (CUB domain containing protein 1)
- CNTLN (centlein)
- COL1A1 (collagen type I alpha 1 chain)
- EIF1AD (eukaryotic translation initiation factor 1A domain containing)
- H4C5 (H4 clustered histone 5)
- KDM2A (lysine demethylase 2A)

Weak evidence from PAR-CLIP, PMID 27292025 (31):
- CD180 (CD180 molecule)
- CGNL1 (cingulin like 1)
- CLPB (ClpB family mitochondrial disaggregase)
- CNBP (CCHC-type zinc finger nucleic acid binding protein)
- CRPPA (CDP-L-ribitol pyrophosphorylase A)
- CYP51A1 (cytochrome P450 family 51 subfamily A member 1)
- FAM151B (family with sequence similarity 151 member B)
- GAPVD1 (GTPase activating protein and VPS9 domains 1)
- GINM1 (glycosylated integral membrane protein 1)
- GNAI3 (G protein subunit alpha i3)
- HEXA (hexosaminidase subunit alpha)
- INTS13 (integrator complex subunit 13)
- LRRC3C (leucine rich repeat containing 3C)
- MYOM2 (myomesin 2)
- PPFIBP1 (PPFIB scaffold protein 1)
- RAB5B (RAB5B, member RAS oncogene family)
- REEP3 (receptor accessory protein 3)
- S1PR2 (sphingosine-1-phosphate receptor 2)
- SERTAD1 (SERTA domain containing 1)
- TCF23 (transcription factor 23)
- TMED10 (transmembrane p24 trafficking protein 10)
- TRAPPC2B (trafficking protein particle complex subunit 2B)
- TXNDC16 (thioredoxin domain containing 16)
- TYRO3 (TYRO3 protein tyrosine kinase)
- USP6NL (USP6 N-terminal like)
- YES1 (YES proto-oncogene 1, Src family tyrosine kinase)
- ZDHHC24 (zDHHC palmitoyltransferase 24)
- ZNF329 (zinc finger protein 329)
- ZNF713 (zinc finger protein 713)
- ZNF790 (zinc finger protein 790)
- ZYG11A (zyg-11 family member A, cell cycle regulator)

microRNA: hsa-miR-6513-5p
